Cromolyn Sodium
Mus musculus, Comparative Toxicogenomics Database, MeSH D004205

Cromolyn Sodium results in increased expression of protein:
- Adipoq, Ins1 (PMID 23784744)

Cromolyn Sodium results in decreased expression of protein:
- Retn (PMID 23784744)

Interactions in context:
- [pristane co-treated with Cromolyn Sodium] results in increased expression of CTSD protein (PMID 8812242)
- Cromolyn Sodium binds to and results in increased activity of GPR35 protein (PMID 22967846)
- Cromolyn Sodium inhibits the reaction [[hydroquinone results in increased expression of TNF protein] which results in increased susceptibility to Methacholine Chloride] (PMID 22414385)

Effects on cell and tissue processes:
- Cromolyn Sodium inhibits the reaction [Malathion results in increased apoptotic cell clearance], in Peritoneum, Macrophages (PMID 8812242)
- [pristane co-treated with Cromolyn Sodium] results in increased apoptotic cell clearance, in Peritoneum, Macrophages (PMID 8812242)
- Cromolyn Sodium results in decreased leukocyte degranulation, in Mast Cells (PMID 16798005)
- Cromolyn Sodium inhibits the reaction [hydroquinone promotes the reaction [Methacholine Chloride results in increased vasoconstriction]], in Trachea (PMID 22414385)
